# Tbpl1 (TATA box binding protein-like 1)

Organism: Mus musculus
Source: TRRUST v2
Content: regulatory links found by sentence-based text mining and checked by hand

Activated targets (1):
- Nf1 (neurofibromin 1): PMID 15767669

Targets, direction not stated (3):
- Prm1 (protamine 1): PMID 21383078
- Prm2 (protamine 2): PMID 21383078
- Tnp1 (transition protein 1): PMID 21383078
